Pathway: Satellite: IL6
Organism: Homo sapiens
SIGNOR pathway: SIGNOR-ScIL6

Interleukin 6 (IL-6) controls muscle satellite cells proliferation. IL-6 acts during the first phase of muscle regeneration via the JAK2/STAT3 axis.

Causal relations, from stimulus to outcome:
1. SOCS1 (Suppressor of cytokine signaling 1) down-regulates Proliferation (phenotype) (indirect).
  Evidence (PMID 24890514; Homo sapiens): Socs1 associates with CSF-1R pTyr-697 and pTyr721 binding sites to inhibit proliferation by an unknown mechanism
2. SOCS1 down-regulates JAK1 by binding.
  Evidence (PMID 23663276; Homo sapiens): Socs1 and socs3 target jak1 and gp130, respectively, near the plasma membrane to prevent cytoplasmic stats from being activated, whereas pias1 principally targets activated stat1 in the cell nucleus and prevents it from binding to dna.
  Evidence (PMID 11133764; Homo sapiens): Jab/socs1/ssi-1 is an il-2 induced inhibitor of il-2 signaling that functions by inhibiting jak kinase activity
3. SOCS1 destabilizes JAK2 by ubiquitination.
  Evidence (PMID 14522994; Homo sapiens): Shp-2 regulates socs-1-mediated janus kinase-2 ubiquitination/degradation downstream of the prolactin receptor
4. IL6 (Interleukin-6) up-regulates the activity of IL6R by binding.
  Evidence (PMID 18923185; Homo sapiens): IL-6 and IL-11 are the only members of the family that signal via the induction of a gp130 homodimer after binding their specific -receptors, IL-6R and IL-11R. When IL-6 binds to the homodimerized IL-6Rα/gp130Rβ, it results in a signaling cascade that is initiated by the autophoshorylation and activation of JAK.
5. IL6 up-regulates the activity of IL6ST by binding.
  Evidence (PMID 15895091; Homo sapiens, leukemia cell): A crystal structure of the ligand-binding domains of gp130 in complex with human interleukin-6 (il-6) and its a-receptor (il-6ralpha) revealed a hexameric architecture in which the gp130 membrane-distal regions were approximately 100 a apart, in contrast to the close apposition seen between short cytokine receptor complexes.
6. IL6 up-regulates the activity of STAT3 (indirect).
  Evidence (PMID 23869758; Rattus norvegicus, skeletal muscle): IL-6 induced dose-dependent increase in satellite cell proliferation by activating the JAK2/STAT3/cyclin D1 pathway.Treatment with 1 ng/ml IL-6 for 3 h significantly increased p-STAT3+/MyoD+ cell numbers by 44% compared to control media only .
7. IL6 up-regulates IL6R by binding.
  Evidence (PMID 23663276; Homo sapiens, muscle, skeletal muscle): In classical il-6 signaling, the cytokine first binds to the membrane-bound il-6 receptor (il-6r;cd126) that is induced to associate with a homodimer of gp130 which then transmits the intracellular signal.
  Evidence (PMID 8676083; Homo sapiens, neuron, brain): We first observed that cultured mouse embryonic dorsal root ganglia exhibited dramatic neurite extension by simultaneous addition of il-6 and soluble il-6r (sil-6r), a complex that is known to interact with and activate a signal transducing receptor component, gp130
  Evidence (PMID 15895091; Homo sapiens): We show that the augmentation of the il6 signal by recombinant il6 receptors (ril6r) delivery allows the functional recovery of phagocytes in a peritonitis mouse model.
8. IL6 up-regulates the activity of IL6ST (indirect).
  Evidence (PMID 8511589; in vitro): The biological functions of interleukin-6 (IL-6) are mediated through a signal-transducing component of the IL-6 receptor, gp130, which is associated with the ligand-occupied IL-6 receptor (IL-6R) protein. Binding of IL-6 to IL-6R induced disulfide-linked homodimerization of gp130. Tyrosine kinase activity was associated with dimerized but not monomeric gp130 protein. Substitution of serine for proline residues 656 and 658 in the cytoplasmic motif abolished tyrosine kinase activation and cellular responses but not homodimerization of gp130.
9. JAK2 (Tyrosine-protein kinase JAK2) up-regulates JAK2 by phosphorylation at Tyr868 (GSVEMCRyDPLQDNT), Tyr221 (IRAKIQDyHILTRKR), Tyr966 (QICKGMEyLGTKRYI).
  Evidence (PMID 20304997; Homo sapiens, HEK-293 cell): Tyrosines 868, 966, and 972 in the kinase domain of jak2 are autophosphorylated and required for maximal jak2 kinase activity
  Evidence (PMID 15143187; Homo sapiens, HEK-293 cell): Autophosphorylation of jak2 on tyrosines 221 and 570 regulates its activity with phosphorylation of tyrosine 221 increasing kinase activity
10. JAK2 up-regulates the activity of JAK2 by phosphorylation at Tyr221 (IRAKIQDyHILTRKR), Tyr637 (KFGSLDTyLKKNKNC), Tyr1007 (VLPQDKEyYKVKEPG), Tyr201 (DQTPLAIyNSISYKT), Tyr813 (NSLFTPDyELLTEND), Tyr972 (EYLGTKRyIHRDLAT).
  Evidence (PMID 15143187; Homo sapiens, HEK-293 cell): JAK2 is autophosphorylated on tyrosines 221 and 1007. tyrosines 221 and 570 in JAK2 may serve as regulatory sites in JAK2, with phosphorylation of tyrosine 221 increasing kinase activity and phosphorylation of tyrosine 570 decreasing kinase activity
  Evidence (PMID 19364823; Homo sapiens, HEK-293 cell; 16705160:The effect of Ser523 on Jak2 function was independent of Tyr570-mediated inhibition.): Analysis of in vitro autophosphorylated jak2while cytokine receptor stimulation mediates the phosphorylation of both tyr317 and tyr637, these residues oppositely regulate jak2-dependent signaling: the mutation of tyr317 enhances jak2 function, suggesting a role for the phosphorylation of tyr317 in the inhibition of jak2. Conversely, mutation of tyr637 reduces jak2 signaling, suggesting a role for the phosphorylation of this residue in the activation of jak2.
  Evidence (PMID 9111318; in vitro): Multiple autophosphorylation sites on Jak2, including Y1007 and Y1008. Activation of Jak2 catalytic activity requires phosphorylation of Y1007 in the kinase activation loop.
  Evidence (PMID 17027227; Chlorocebus aethiops, COS-7 cell): Site of Jak2 tyrosine autophosphorylation; namely, tyrosine 201. Jak2 tyrosine residue 201 was the principal mediator of SHP-2 binding as conversion of this tyrosine residue to phenylalanine abolished this interaction
  Evidence (PMID 15121872; Homo sapiens, HEK-293 cell; 16705160:The effect of Ser523 on Jak2 function was independent of Tyr570-mediated inhibition.): Tyrosine 813 is a site of jak2 autophosphorylation critical for activation of jak2 by sh2-b betawe show that phosphorylation of tyrosine 813 is required for the sh2 domain-containing adapter protein sh2-b beta to bind jak2 and to enhance the activity of jak2 and stat5b.
  Evidence (PMID 20304997; Homo sapiens, HEK-293 cell): Tyrosines 868, 966, and 972 in the kinase domain of jak2 are autophosphorylated and required for maximal jak2 kinase activity
11. JAK2 down-regulates the activity of JAK2 by phosphorylation at Tyr570 (VRREVGDyGQLHETE), Ser523 (GVSDVPTsPTLQRPT).
  Evidence (PMID 15143187; Homo sapiens, HEK-293 cell): JAK2 is autophosphorylated on tyrosines 221 and 1007. tyrosines 221 and 570 in JAK2 may serve as regulatory sites in JAK2, with phosphorylation of tyrosine 221 increasing kinase activity and phosphorylation of tyrosine 570 decreasing kinase activity
  Evidence (PMID 21841788; Homo sapiens): The jak2 jh2 domain functions as a negative regulator and is presumed to be a catalytically inactive pseudokinase, but the mechanism(s) for its inhibition of jak2 remains unknown. Here we show that jh2 is a dual-specificity protein kinase that phosphorylates two negative regulatory sites in jak2: ser523 and tyr570.
12. JAK2 up-regulates the activity of STAT3 by phosphorylation at Tyr705 (DPGSAAPyLKTKFIC).
  Evidence (PMID 9575217; Homo sapiens, Hep-G2 cell): Activation of wild type stat3: il-6 treatment causes stat3 recruitment to receptor tyrosine phosphopeptides (gp130) where it is phosphorylated on tyrosine 705 (y) by jak kinase
  Evidence (PMID 9575217; Homo sapiens, Hep-G2 cell): Inactive cytoplasmic STATs are recruited to the activated receptor by docking of the STAT SH2 domain to selected receptor tyrosine phosphopeptides, where they are in turn phosphorylated on a single tyrosine by Jak kinases. Has been identified tyrosine 705 of Stat3 as the likely site of phosphorylation by Jak kinases during signal transduction.
13. JAK2 acts, with unknown effect, on JAK2 by phosphorylation at Tyr1007 (VLPQDKEyYKVKEPG).
  Evidence (PMID 9111318; in vitro): Within the Jak2 kinase domain, there is a region that has considerable sequence homology to the regulatory region of the insulin receptor and contains two tyrosines, Y1007 and Y1008, that are potential regulatory sites. Y1007 and Y1008 are sites of trans- or autophosphorylation in vivo and in in vitro kinase reactions. Mutation of Y1007, or both Y1007 and Y1008, to phenylalanine essentially eliminated kinase activity, whereas mutation of Y1008 to phenylalanine had no detectable effect on kinase activity
14. JAK2 down-regulates JAK2 by phosphorylation at Tyr317 (TEQDLQLyCDFPNII).
  Evidence (PMID 19364823; Homo sapiens, HEK-293 cell; 16705160:the phosphorylation of Jak2 on Ser523 inhibits Jak2 activity and represents a novel mechanism for the regulation of Jak2-dependent cytokine signaling.): Analysis of in vitro autophosphorylated jak2while cytokine receptor stimulation mediates the phosphorylation of both tyr317 and tyr637, these residues oppositely regulate jak2-dependent signaling: the mutation of tyr317 enhances jak2 function, suggesting a role for the phosphorylation of tyr317 in the inhibition of jak2. Conversely, mutation of tyr637 reduces jak2 signaling, suggesting a role for the phosphorylation of this residue in the activation of jak2.
15. IL6R (Interleukin-6 receptor subunit alpha) up-regulates the activity of JAK2 by phosphorylation.
  Evidence (PMID 23869758; Homo sapiens): On binding of IL-6 to its receptor IL-6R, JAK2 is phosphorylated, then STAT3 is phosphorylated by JAK2
16. IL6R up-regulates IL6ST by binding.
  Evidence (PMID 23663276; Homo sapiens): In classical il-6 signaling, the cytokine first binds to the membrane-bound il-6 receptor (il-6r;cd126) that is induced to associate with a homodimer of gp130 which then transmits the intracellular signal.
  Evidence (PMID 11238858; Homo sapiens, lymphoma cell): Part of the receptor for interleukin 6. Binds to il6 with low affinity, but does not transduce a signal. Signal activation necessitate an association with il6st. Activation may lead to the regulation of the immune response, acute-phase reactions and hematopoiesis.
17. JAK1 (Tyrosine-protein kinase JAK1) up-regulates the activity of STAT3 by phosphorylation at Tyr705 (DPGSAAPyLKTKFIC).
  Evidence (PMID 19723038; Homo sapiens): The activation of stat-3 is regulated by phosphorylation of tyrosine 705 by receptor and nonreceptor protein tyrosine kinases. These include epidermal growth factor receptor (egfr) kinase, src, janus-activated kinases (jak), and extracellular signal-regulated kinase (erk).
  Evidence (PMID 26260587; Mus musculus): IL10R2 recruits cytoplasmic protein Jak1 followed by phosphorylation of tyrosine at position 705 in the STAT3 (705Y-STAT3) molecule. Phosphorylated STAT3 forms a homodimer, which is then translocated to the nucleus to facilitate transcriptional regulation of target genes.
18. JAK1 up-regulates the activity of STAT3 by binding.
  Evidence (PMID 24710148; Homo sapiens): The binding of lif to the lifr induces its heterodimerization with gp130. The formation of this complex results in the activation of the receptor-associated janus kinases (jaks), in the phosphorylation of receptor docking sites, and finally in the recruitment of src homology-2 (sh2) domain containing proteins such as stat3 (signal transducer and activator of transcription 3).
19. IL6ST (Interleukin-6 receptor subunit beta) up-regulates JAK1 by binding.
  Evidence (PMID 24710148; Homo sapiens): The binding of lif to the lifr induces its heterodimerization with gp130. The formation of this complex results in the activation of the receptor-associated janus kinases (jaks), in the phosphorylation of receptor docking sites, and finally in the recruitment of src homology-2 (sh2) domain containing proteins such as stat3 (signal transducer and activator of transcription 3).
20. IL6ST up-regulates the activity of JAK2 by phosphorylation at Tyr1007 (VLPQDKEyYKVKEPG), Tyr1008 (LPQDKEYyKVKEPGE).
  Evidence (PMID 9716487; Homo sapiens): All IL-6-type cytokines recruit gp130to their receptot complexes They either signal via gp130 alone [8] or in combination with LIFR [9] or the recently cloned OSMR [10], which are all able to activate Jaks proteins. Two tyrosine residues at the corresponding positions of Jak2 (tyrosine-1007 and tyrosine-1008) were found to be phosphorylated, and a single mutation of tyrosine-1007 eliminated essentially all tyrosine kinase activity [59].
21. IL6ST up-regulates JAK1.
  Evidence (PMID 23663276; Homo sapiens, muscle, skeletal muscle): Il-6 family members typically signal through the common gp130 receptor, with the janus kinase/signal transducer and activator of transcription (jak/stat) pathway being the major intracellular mediator of their effects.
22. IL6ST up-regulates the activity of IL6ST by phosphorylation at Ser661 (NVPDPSKsHIAQWSP), Ser659 (WPNVPDPsKSHIAQW).
  Evidence (PMID 8511589; in vitro): The biological functions of interleukin-6 (IL-6) are mediated through a signal-transducing component of the IL-6 receptor, gp130, which is associated with the ligand-occupied IL-6 receptor (IL-6R) protein. Binding of IL-6 to IL-6R induced disulfide-linked homodimerization of gp130. Tyrosine kinase activity was associated with dimerized but not monomeric gp130 protein. Substitution of serine for proline residues 656 and 658 in the cytoplasmic motif abolished tyrosine kinase activation and cellular responses but not homodimerization of gp130.
23. STAT3 (Signal transducer and activator of transcription 3) up-regulates Proliferation (phenotype) (indirect).
  Evidence (PMID 25194572; Homo sapiens, satellite cell): STAT3 signaling controls satellite cell expansion and skeletal muscle repair
  Evidence (PMID 30029643; Homo sapiens, mesenchymal stem cell, skeletal muscle): In summary, our results indicate IL-15 can stimulate the proliferation of FAPs through Jak-STAT pathway.
  Evidence (PMID 18177723; Homo sapiens, satellite cell): Altogether, these data demonstrate that IL-6 loss results in deficient STAT3 signaling in activated satellite cells, leading to their reduced proliferation and myogenic progression, and highlight the major role played by the IL-6/STAT3 axis in controlling these processes during compensatory hypertrophy.
24. STAT3 increases the expression of SOCS3 by transcriptional regulation.
  Evidence (PMID 12565872; Homo sapiens): We also found that the wild type SOCS-3 promoter construct has significantly greater activity in non-small-cell lung cancer cell lines than in normal cells in accordance with STAT3 disregulation in these cells
  Evidence (PMID 11159537; Homo sapiens): STAT3-mediated constitutive expression of SOCS-3 in cutaneous T-cell lymphoma.
25. STAT3 increases the expression of MYOD1 by transcriptional regulation (indirect).
  Evidence (PMID 25194572; Mus musculus): Here we show that IL-6-activated Stat3 signaling regulates satellite cell behavior, promoting myogenic lineage progression through myogenic differentiation 1 (Myod1) regulation. IL-6 stimulation promoted an increase in the mRNA levels of both Stat3 and Myod1. Stat3 mediated this effect, as IL-6–dependent Myod1 upregulation was impaired after infection with the shStat3 lentivirus.
26. SOCS3 (Suppressor of cytokine signaling 3) down-regulates the activity of JAK2 by binding.
  Evidence (PMID 24600449; Homo sapiens): The ability of SOCS3 to simultaneously bind to JAK and to the cytokine receptor explains the specificity of the suppression. SOCS3 binds JAK and gp130 receptor simultaneously, using two opposing surfaces: while the phosphotyrosine-binding groove on the SOCS3 SH2 domain is occupied by the gp130 receptor, a subdomain in the SH2 domain of SOCS3 is also required for inhibition of JAK, binding in a phospho-independent manner to a non-canonical surface of JAK2 (58, 59). The KIR of SOCS3 occludes the substrate-binding groove on JAK2.
27. SOCS3 down-regulates the activity of IL6ST by binding.
  Evidence (PMID 19620279; Homo sapiens, muscle, skeletal muscle): We now show that SOCS1, SOCS3, and PIAS1 promote myogenic differentiation by specifically inhibiting the LIF-induced JAK1/STAT1/STAT3 pathway via distinct targets; whereas SOCS1 and SOCS3 selectively bind and inhibit JAK1 and gp130, respectively, PIAS1 targets mainly the activated STAT1 and prevents its binding to DNA.
  Evidence (PMID 23454976; Homo sapiens): SOCS3 binds specific receptor-JAK complexes to control cytokine signaling by direct kinase inhibition. The inhibitory protein SOCS3 plays a key part in the immune and hematopoietic systems by regulating signaling induced by specific cytokines. SOCS3 functions by inhibiting the catalytic activity of Janus kinases (JAKs) that initiate signaling within the cell.
28. SOCS3 down-regulates the activity of STAT3 (indirect).
  Evidence (PMID 24600449; Homo sapiens): A main role of SOCS3 results from its binding to both the JAK kinase and the cytokine receptor, which results in the inhibition of STAT3 activation.
29. SOCS3 down-regulates the activity of JAK1 by binding.
  Evidence (PMID 23454976; Homo sapiens): SOCS3 binds specific receptor-JAK complexes to control cytokine signaling by direct kinase inhibition
30. SOCS3 down-regulates STAT3 (indirect).
  Evidence (PMID 21628332; Homo sapiens, macrophage): SOCS3 attenuates IL-6-induced STAT3 anti-inflammatory effects, as well as IL-4-induced insulin receptor substrate-2/PI3K-mediated gene expression.
31. MYOD1 (Myoblast determination protein 1) up-regulates Skeletal_muscle_differentiation (phenotype) (indirect).
  Evidence (PMID 8288123; Homo sapiens): The myogenic regulators myod, myogenin, myf5, and mrf4 share -80% amino acid identity within a basic helix-loop-helix (bHLH) motif that mediates dimerization and dna binding. [...] myogenic bHLH proteins form heterodimers with ubiquitous bHLH proteins, known as e proteins, and activate the transcription of muscle-specific genes by binding to the e-box consensus sequence (canntg) in muscle gene promoters and enhancers.

Genes: IL6, IL6R, IL6ST, JAK1, JAK2, MYOD1, SOCS1, SOCS3, STAT3